# The Xanthomonas Phage Holin (XanPHol) Family (TC 1.E.45)

Transporter Classification Database family. Class 1: Channels/Pores; subclass 1.E: Holins.

The XanPHol family consists of a single protein of 64 aas with 2 TMSs. It is a putative uncharacterized protein from Xanthomonas phage Xp15. This protein corresponds to sequence 68 from patent US 7919601 ('Identification and use of genes encoding holins and holin-like proteins in plants for the control of microbes and pests'). It does not show appreciable sequence similarity to any other protein in the NCBI protein database as of March 2013.